Organism: Homo sapiens
Type: enzyme
Location: Cytoplasm; Mitochondrion; Membrane
General function: Involved in signal transducer activity
Specific function: Differentially targeted protein that binds to type I and II regulatory subunits of protein kinase A and anchors them to the mitochondria or the plasma membrane. Although the physiological relevance between PKA and AKAPS with mitochondria is not fully understood, one idea is that BAD, a proapoptotic member, is phosphorylated and inactivated by mitochondria-anchored PKA. It cannot be excluded too that it may facilitate PKA as well as G protein signal transduction, by acting as an adapter for assembling multiprotein complexes. With its RGS domain, it could lead to the interaction to G-alpha proteins, providing a link between the signaling machinery and the downstream kinase
Domains: RGS (PF00615)

Associated metabolites:
9-cis-Retinal

Gene Ontology:
Function: signal transducer activity; molecular transducer activity

References:
PMID 14702039, PMID 15489334, PMID 18691976, PMID 11248059

Protein: A-kinase anchor protein 10, mitochondrial (gene AKAP10, UniProt O43572, HMDBP09181, locus 17p11.1); also called AKAP-10, D-AKAP-2, Dual specificity A kinase-anchoring protein 2, PRKA10, Protein kinase A-anchoring protein 10